Biosynthetic pathways of lysine and penicillin in P
Gene Targeting in Penicillium chrysogenum: Disruption of the lys2 Gene Leads to Penicillin Overproduction. Javier Casqueiro, et al. J Bacteriol. 1999 Feb;181(4):1181-1188. PMC93495, F1

Biosynthetic pathways of lysine and penicillin in P. chrysogenum. α-Aminoadipate is the branching point intermediate. The conversion of α-aminoadipate into α-aminoadipic semialdehyde is catalyzed by α-aminoadipate reductase encoded by lys2. Note that the disruption of the lys2 gene (indicated by the bold X on one pathway) directs the α-aminoadipate pool toward penicillin biosynthesis (thick arrows). Acetyl-CoA, acetyl coenzyme A.

Candidate Homo sapiens genes, from OCR of the figure and alias matching: ITPR1, AASDH, AASDHPPT
